Pathway: L-arginine biosynthesis
Organism: Ruegeria pomeroyi (strain ATCC 700808 / DSM 15171 / DSS-3) (Silicibacter pomeroyi)

Class: Amino-acid biosynthesis

Sub-pathway: L-ornithine and N-acetyl-L-glutamate from L-glutamate and N(2)-acetyl-L-ornithine (cyclic)
Step 1 of 1: Arginine biosynthesis bifunctional protein ArgJ, gene argJ (SPO0059), UniProt Q5LWL6, EC 2.3.1.35, 2.3.1.1
  N(2)-acetyl-L-ornithine + L-glutamate = N-acetyl-L-glutamate + L-ornithine [RHEA:15349]
  L-glutamate + acetyl-CoA = N-acetyl-L-glutamate + CoA + H(+) [RHEA:24292]
  Location: Cytoplasm
  Function: Catalyzes two activities which are involved in the cyclic version of arginine biosynthesis: the synthesis of N-acetylglutamate from glutamate and acetyl-CoA as the acetyl donor, and of ornithine by transacetylation between N(2)-acetylornithine and glutamate.
  Evidence for the pathway: by sequence model

Sub-pathway: N(2)-acetyl-L-ornithine from L-glutamate
Step 1 of 4: Arginine biosynthesis bifunctional protein ArgJ, gene argJ (SPO0059), UniProt Q5LWL6, EC 2.3.1.35, 2.3.1.1
  N(2)-acetyl-L-ornithine + L-glutamate = N-acetyl-L-glutamate + L-ornithine [RHEA:15349]
  L-glutamate + acetyl-CoA = N-acetyl-L-glutamate + CoA + H(+) [RHEA:24292]
  Location: Cytoplasm
  Evidence for the pathway: by sequence model
Step 2 of 4: Acetylglutamate kinase, gene argB (SPO0526), UniProt Q5LW17, EC 2.7.2.8
  N-acetyl-L-glutamate + ATP = N-acetyl-L-glutamyl 5-phosphate + ADP [RHEA:14629]
  Location: Cytoplasm
  Evidence for the pathway: by sequence model
Step 3 of 4: N-acetyl-gamma-glutamyl-phosphate reductase, gene argC (SPO1876), UniProt Q5LS92, EC 1.2.1.38
  N-acetyl-L-glutamate 5-semialdehyde + phosphate + NADP(+) = N-acetyl-L-glutamyl 5-phosphate + NADPH + H(+) [RHEA:21588]
  Location: Cytoplasm
  Function: Catalyzes the NADPH-dependent reduction of N-acetyl-5-glutamyl phosphate to yield N-acetyl-L-glutamate 5-semialdehyde.
  Evidence for the pathway: by sequence model

Sub-pathway: carbamoyl phosphate from bicarbonate
Step 1 of 1: Carbamoyl phosphate synthase small chain, gene carA (SPO1377), UniProt Q5LTN6, EC 6.3.5.5
  hydrogencarbonate + L-glutamine + 2 ATP + H2O = carbamoyl phosphate + L-glutamate + 2 ADP + phosphate + 2 H(+) [RHEA:18633]
  L-glutamine + H2O = L-glutamate + NH4(+) [RHEA:15889]
  Function: Small subunit of the glutamine-dependent carbamoyl phosphate synthetase (CPSase). CPSase catalyzes the formation of carbamoyl phosphate from the ammonia moiety of glutamine, carbonate, and phosphate donated by ATP, constituting the first step of 2 biosynthetic pathways, one leading to arginine and/or urea and the other to pyrimidine nucleotides. The small subunit (glutamine amidotransferase) binds and cleaves glutamine to supply the large subunit with the substrate ammonia.
  Evidence for the pathway: by sequence model

Sub-pathway: L-arginine from L-ornithine and carbamoyl phosphate
Step 1 of 3: Ornithine carbamoyltransferase, gene argF (SPO0963), UniProt Q5LUT9, EC 2.1.3.3
  carbamoyl phosphate + L-ornithine = L-citrulline + phosphate + H(+) [RHEA:19513]
  Location: Cytoplasm
  Function: Reversibly catalyzes the transfer of the carbamoyl group from carbamoyl phosphate (CP) to the N(epsilon) atom of ornithine (ORN) to produce L-citrulline.
  Evidence for the pathway: by sequence model
Step 2 of 3: Argininosuccinate synthase, gene argG (SPO0018), UniProt Q5LWG3, EC 6.3.4.5
  L-citrulline + L-aspartate + ATP = 2-(N(omega)-L-arginino)succinate + AMP + diphosphate + H(+) [RHEA:10932]
  Location: Cytoplasm
  Evidence for the pathway: by sequence model
Step 3 of 3: Argininosuccinate lyase, gene argH (SPO0332), UniProt Q5LXC0, EC 4.3.2.1
  2-(N(omega)-L-arginino)succinate = fumarate + L-arginine [RHEA:24020]
  Location: Cytoplasm
  Evidence for the pathway: by sequence model
